Curated chemical-gene interactions, Comparative Toxicogenomics Database
Organism: Bos taurus

The compound results in increased activity of protein:
- CASP3 (PMID 29088535)

The compound results in decreased susceptibility to protein:
- IL1B (PMID 8595929)

Compound: Staurosporine (MeSH D019311)
